SNR5 (SGD:S000007291)
GO-CAM causal activity model. Organism: Saccharomyces cerevisiae S288C.

Annotated activities:
- SNR5 has RNA binding [direct assay: PMID 3327689]
- SNR5 has RNA binding; input RDN18-1 [physical interaction: PMID 3327689]
- SNR5 has RNA binding; input RDN18-2 [physical interaction: PMID 3327689]
- SNR5 acts in rRNA pseudouridine synthesis [mutant phenotype: PMID 9182768]
- SNR5 has rRNA pseudouridylation guide activity [mutant phenotype: PMID 9182768]
Other statements:
- SNR5 (located in nucleolus) [curator inference: PMID 9182768]
- SNR5 (part of box H/ACA snoRNP complex) [physical interaction: PMID 15923376]